# Valine Transaminase (Branched-chain-amino-acid aminotransferase, ilvE, UniProt P0AB80)

Organism: Escherichia coli K-12
EC: 2.6.1.42
Copies in the complex: 6

## Reactions catalysed
α-Ketoisovaleric acid + L-Glutamic acid => Oxoglutaric acid + L-Valine
Isovaleric acid + L-Glutamic acid => Oxoglutaric acid + L-Valine
3-Methyl-2-oxovaleric acid + L-Glutamic acid => Oxoglutaric acid + L-Valine

## Function
Involved in catalytic activity. Acts on leucine, isoleucine and valine.